13,14-dihydroprostaglandin E1
Rattus norvegicus, Comparative Toxicogenomics Database, MeSH C069881

Effects on cell and tissue processes:
- 13,14-dihydroprostaglandin E1 results in increased regulation of organ growth, in Lung (PMID 8848548)
- 13,14-dihydroprostaglandin E1 affects vasodilation, in Lung (PMID 8848548)
